Organism: Homo sapiens
Source: CollecTRI2
Regulator class: transcription cofactor
Content: signed links from curated resources and from text mining of abstracts (ExTRI2); counts in brackets are statements of an increase or a decrease

Activated targets (274):
- BCL2 (BCL2 apoptosis regulator): ExTRI2 (5 up, 2 down); PMID 16251184, 24321072, 28347817, 31899197, 27318974, 20011526
- NUMB: ExTRI2; PMID 23649620
- ROCK1: ExTRI2; PMID 33388549
- COL1A1 (collagen type I alpha 1 chain): ExTRI2; PMID 35217688
- ANGPT2: ExTRI2; PMID 25147335
- HMOX1: ExTRI2 (2 up, 0 down); PMID 29659176, 33476627
- FN1: ExTRI2 (5 up, 0 down); PMID 22005028, 20019166, 22800451, 34576234
- NTS: ExTRI2; PMID 25098665
- GJA1: ExTRI2 (8 up, 1 down); PMID 17558443, 22105568, 18452624, 20429785, 16565323, 25854560
- IL11: ExTRI2; PMID 34576234
- ACKR3: ExTRI2; PMID 34805578
- MYOG: ExTRI2 (3 up, 1 down); PMID 22326917, 17959027, 23999248, 25084050
- ID2: ExTRI2; PMID 20934799
- NR4A2: ExTRI2; PMID 14557550
- EDN1: ExTRI2; PMID 18600477
- FGFR2: ExTRI2; PMID 35428876
- BDNF: ExTRI2 (6 up, 0 down); PMID 28560687, 22198686, 28430000, 32354292, 24361264
- SFRP1: ExTRI2; PMID 34732133, 22005028
- BMP4: ExTRI2 (4 up, 0 down); PMID 32210188, 15545262, 28796175, 23497616
- ERG: ExTRI2; PMID 21968810
- RMI2: ExTRI2; PMID 37875822
- CTNNB1: ExTRI2 (129 up, 5 down); PMID 21652632, 17244647, 22876125, 32608501, 16849547, 35837029, 37500894, 24086728 and 123 more
- ACTG2: ExTRI2; PMID 23881674
- MIXL1: ExTRI2 (3 up, 0 down); PMID 20502661, 25397866
- KDM4C (lysine demethylase 4C): ExTRI2; PMID 31888886
- IGFBP2: ExTRI2; PMID 21108734
- IRS2: ExTRI2; PMID 23296977
- IL18 (interleukin 18): ExTRI2; PMID 35939138
- DPAGT1: ExTRI2 (2 up, 0 down); PMID 20693288
- IL33: ExTRI2; PMID 31323530
- GLUL: ExTRI2; PMID 19228266
- GRIN2B: ExTRI2 (3 up, 0 down); PMID 32547170
- CXCR4: ExTRI2 (3 up, 0 down); PMID 25397866, 32826243, 28730239
- TGFB3: ExTRI2; PMID 29740905
- NOTCH3: ExTRI2 (2 up, 0 down); PMID 25572698
- MYC (MYC proto-oncogene, bHLH transcription factor): ExTRI2 (12 up, 3 down); PMID 18218096, 23666756, 22876125, 17881570, 37513937, 28902357, 22761862, 21975427 and 7 more
- MITF: ExTRI2 (5 up, 0 down); PMID 10747853, 22710324, 22465131
- PITX2: ExTRI2; PMID 17404238
- GAP43: ExTRI2; PMID 34044494, 28160063
- ANXA6: ExTRI2; PMID 29771996
- PTCH1: ExTRI2; PMID 30186446
- PAK1: ExTRI2; PMID 27285107
- STAT3: ExTRI2; PMID 23056515, 22364277
- EGR2: ExTRI2 (2 up, 0 down); PMID 17973254, 22049075
- NOX4: ExTRI2 (4 up, 0 down); PMID 7744200, 33376577, 33504419, 25147340, 30610453
- CHST15: ExTRI2; PMID 32595831
- PTGER2: ExTRI2 (2 up, 0 down); PMID 20347274, 23489428
- TWIST1: ExTRI2 (2 up, 0 down); PMID 21608080, 37513937
- CD70: ExTRI2 (2 up, 0 down); PMID 37436718
- IGF1R (insulin like growth factor 1 receptor): ExTRI2 (2 up, 0 down); PMID 34825892, 24298236
- HAS2: ExTRI2; PMID 20048602
- MAPK14 (mitogen-activated protein kinase 14): ExTRI2 (5 up, 0 down); PMID 38041178, 27641635, 17717053, 18946023
- NANOG: ExTRI2 (4 up, 0 down); PMID 32640900, 18427129, 29070680, 34176525
- VEGFA: ExTRI2 (16 up, 0 down); PMID 21491471, 21399861, 23666756, 26123998, 22614766, 36924567, 29108471, 25028361 and 2 more
- P2RY2: ExTRI2; PMID 25908848
- TBX6: ExTRI2; PMID 29807258, 18045842
- VIM: ExTRI2 (4 up, 0 down); PMID 33388549, 23881674, 25572698, 25845828, 22461429
- SPARC: ExTRI2; PMID 20546990
- MMP7: ExTRI2 (2 up, 0 down); PMID 37380909, 26845447, 28902357
- PLD1: ExTRI2; PMID 20442281
- GSC: ExTRI2; PMID 32826243
- MMP13: ExTRI2 (5 up, 1 down); PMID 16368545, 35837029, 22488261, 29771996
- DVL1: ExTRI2 (2 up, 0 down); PMID 17027228
- BANP: ExTRI2; PMID 29765542
- FABP2 (fatty acid binding protein 2): ExTRI2; PMID 20934799
- ABCB1: ExTRI2 (4 up, 1 down); PMID 23897632, 21920506, 25632187
- TAGLN: ExTRI2 (4 up, 0 down); PMID 19344627
- TNNT2: ExTRI2; PMID 25854560
- POU5F1: ExTRI2 (6 up, 0 down); PMID 32415843, 24864228, 18427129, 37513937, 34176525, 26172450
- MYL2: ExTRI2; PMID 29637816
- ACHE: ExTRI2 (3 up, 0 down); PMID 28607150
- FOXA2: ExTRI2 (3 up, 0 down); PMID 22095466, 25397866, 24434355
- AKT1: ExTRI2 (8 up, 0 down); PMID 27703002, 17011750, 24298236, 19887570, 24717295
- RUNX1T1: ExTRI2; PMID 26333776
- DLL1: ExTRI2; PMID 18045842
- DIXDC1: ExTRI2; PMID 20085589
- FOXM1 (forkhead box M1): ExTRI2; PMID 29954850
- MEPE: ExTRI2 (4 up, 0 down); PMID 22213482
- DES (desmin): ExTRI2 (2 up, 0 down); PMID 17959027, 25084050
- ILK: ExTRI2; PMID 24535659, 29588395
- NEUROD1 (neuronal differentiation 1): ExTRI2 (3 up, 0 down); PMID 26956881, 36835256
- NKD1: ExTRI2 (4 up, 0 down); PMID 15511637, 21875572, 20723538
- NFE2L2: ExTRI2 (3 up, 0 down); PMID 25336178, 29659176
- BACE1: ExTRI2 (3 up, 0 down); PMID 25384422
- MEF2C: ExTRI2; PMID 25854560
- FGF7: ExTRI2; PMID 31812768
- PRKCD: ExTRI2; PMID 17199045
- EGFR: ExTRI2 (3 up, 0 down); PMID 16012954, 34515327, 27324647
- RAC1: ExTRI2; PMID 18261726, 22705156
- GATA4: ExTRI2; PMID 25854560
- TLR4: ExTRI2; PMID 24643512
- SMAD2: ExTRI2; PMID 21611174
- CCL8 (C-C motif chemokine ligand 8): ExTRI2; PMID 31683769
- MEOX1: ExTRI2; PMID 29807258
- PTGS2: ExTRI2 (3 up, 0 down); PMID 23266471, 29771996, 23534675
- MDK: ExTRI2; PMID 26550177
- CCND1: ExTRI2 (23 up, 2 down); PMID 22876125, 23666756, 18218096, 31412883, 24273411, 19442631, 19034970, 37380909 and 18 more
- FOXD3: ExTRI2; PMID 27579714
- MAP1LC3A: ExTRI2; PMID 32818590
- PAX7: ExTRI2; PMID 17959027, 27144473
- GLB1: ExTRI2; PMID 19940259
- CLDN3: ExTRI2; PMID 18955553
- PDX1: ExTRI2; PMID 19277121
- FBN1: ExTRI2; PMID 17943183
- SERPINF1: ExTRI2; PMID 26473164
- INS: ExTRI2 (5 up, 0 down); PMID 26956881, 24743345
- AR: ExTRI2; PMID 15604245, 30684266
- NTSR1: ExTRI2; PMID 29065410
- KLF8: ExTRI2; PMID 22761862
- WNT5A: ExTRI2 (4 up, 0 down); PMID 23201222, 34107237, 31537378, 30924167
- PRG4: ExTRI2; PMID 21968810
- HMGA1: ExTRI2 (2 up, 0 down); PMID 19729480
- CD44: ExTRI2 (3 up, 0 down); PMID 19365403, 31736372, 26845447, 35982950
- MYOD1: ExTRI2 (5 up, 0 down); PMID 25651906, 11856745, 23999248
- TRPC1 (transient receptor potential cation channel subfamily C member 1): ExTRI2; PMID 22465131
- MSX1: ExTRI2; PMID 26934293
- DSPP: ExTRI2 (3 up, 0 down); PMID 29741358, 35578118
- CLIC4: ExTRI2 (3 up, 0 down); PMID 35159339
- ESR1: ExTRI2 (4 up, 0 down); PMID 37197086, 24340027
- SOX10: ExTRI2 (2 up, 1 down); PMID 20147374, 37871667, 27579714
- DMD (dystrophin): ExTRI2 (2 up, 0 down); PMID 27133298
- MAPK8: ExTRI2 (4 up, 0 down); PMID 27641635, 18187455, 16914735
- NQO1 (NAD(P)H quinone dehydrogenase 1): ExTRI2; PMID 29659176
- IRS1: ExTRI2 (5 up, 0 down); PMID 33336396, 28710407, 34825892
- ADAM10: ExTRI2 (2 up, 0 down); PMID 22423111
- KDR: ExTRI2 (3 up, 0 down); PMID 29070680, 26266404
- PTPRC: ExTRI2; PMID 18427129
- FGF18 (fibroblast growth factor 18): ExTRI2; PMID 28581440
- TBX3: ExTRI2 (3 up, 0 down); PMID 37878207, 16464905
- SLC1A2: ExTRI2; PMID 36617748
- TERT: ExTRI2, GOA (2 up, 0 down); PMID 22723415, 32640900
- FHL2: ExTRI2; PMID 23201222
- PCNA: ExTRI2 (4 up, 0 down); PMID 31412883, 31933930, 32881143
- STIP1: ExTRI2; PMID 29948952
- MSX2: ExTRI2; PMID 21499300
- FZD8: ExTRI2; PMID 29085587
- DACT2: ExTRI2; PMID 35818217
- ENAH: ExTRI2; PMID 22615875
- NRG1: ExTRI2 (2 up, 0 down); PMID 22274864
- GDF2: ExTRI2; PMID 24342325
- KRT18: ExTRI2 (2 up, 0 down); PMID 31933930, 19365403
- ID3: ExTRI2; PMID 22326917
- PPP3CA (protein phosphatase 3 catalytic subunit alpha): ExTRI2 (4 up, 0 down); PMID 24196529, 16581771
- HAS3 (hyaluronan synthase 3): ExTRI2; PMID 20048602
- HOXD10: ExTRI2; PMID 27363011
- BMP2: ExTRI2 (4 up, 1 down); PMID 23032104, 36633501, 22213482, 24867947
- TNFRSF11B: ExTRI2 (9 up, 1 down); PMID 18305214, 15777744, 18242177, 19530987, 24528599, 22674471, 18546262
- DLX5: ExTRI2 (2 up, 0 down); PMID 26763277, 22213482
- FZD1: ExTRI2 (3 up, 0 down); PMID 23442549, 31899197, 29588395, 18929644, 18187455, 29954850
- HOXB1: ExTRI2; PMID 29807258
- CBR1: ExTRI2; PMID 16844092
- LEP: ExTRI2 (2 up, 0 down); PMID 25550093
- TCF3 (transcription factor 3): ExTRI2; PMID 29118915
- GDNF: ExTRI2; PMID 29108471
- NKX2-1: ExTRI2; PMID 23259454
- PTPRA: ExTRI2; PMID 23185480
- ADAMTS4: ExTRI2 (3 up, 1 down); PMID 22488261, 22151902, 31934153
- TGFB1: ExTRI2 (7 up, 1 down); PMID 33243628, 23663882, 21611174, 18600477, 27091054, 23677472
- XRCC6: ExTRI2; PMID 25336648
- TCF4: ExTRI2 (4 up, 0 down); PMID 29118915, 37380909, 10023673, 18465804, 25398142
- FGF8: ExTRI2; PMID 19705445, 25809880
- LGR5: ExTRI2 (6 up, 0 down); PMID 33450435, 24534551, 21472479, 29601474, 37620905, 24060489, 34875064
- HACD1: ExTRI2; PMID 29785536
- CER1: ExTRI2; PMID 20211162
- DVL2: ExTRI2; PMID 17244647, 17961224
- PAX3: ExTRI2; PMID 22457346
- HIF1A: ExTRI2; PMID 23875703
- LRP6: ExTRI2 (6 up, 3 down); PMID 37871667, 20543981, 26643293, 34825892, 26489464, 28677806, 30747223, 29118355
- RUNX1: ExTRI2; PMID 26333776
- RUNX2: ExTRI2 (14 up, 3 down); PMID 28549259, 22150562, 24211867, 20429785, 26095156, 35217688, 26763277, 24342325 and 9 more
- PDLIM3: ExTRI2; PMID 23776285
- CDX2: ExTRI2 (3 up, 0 down); PMID 18192238, 20934799
- CCND2: ExTRI2 (2 up, 0 down); PMID 24534551, 17404238
- RHOA: ExTRI2 (7 up, 1 down); PMID 35156188, 27575935, 20810787, 33388549, 19901330, 33085791, 22705156
- CCN2: ExTRI2 (3 up, 2 down); PMID 18600477, 23824844, 15496414, 20299474
- CSN2 (casein beta): ExTRI2; PMID 18452624
- CXCL8: ExTRI2 (3 up, 0 down); PMID 26123998, 25403422, 31683769
- ACTA2 (actin alpha 2, smooth muscle): ExTRI2 (2 up, 0 down); PMID 22461429, 34107237
- HTR1A: ExTRI2; PMID 24388979
- GLI1: ExTRI2 (4 up, 0 down); PMID 30186446
- TBX1: ExTRI2 (2 up, 0 down); PMID 20559569, 35257186
- LOX: ExTRI2; PMID 24971753
- CAMK4: ExTRI2 (3 up, 0 down); PMID 19711354
- HNF1A (HNF1 homeobox A): ExTRI2; PMID 25678852
- NRARP: ExTRI2; PMID 19268448
- MYH1 (myosin heavy chain 1): ExTRI2; PMID 25084050
- KRT16: ExTRI2; PMID 31933930
- NEDD9: ExTRI2; PMID 21317929
- WNT11 (Wnt family member 11): ExTRI2 (2 up, 1 down); PMID 21875572, 34107237, 16818447
- CCN4: ExTRI2 (2 up, 0 down); PMID 37513937, 21108734
- MAPK1: ExTRI2 (6 up, 0 down); PMID 15615777, 27641635, 17717053, 17374561, 29606882
- RELA: ExTRI2; PMID 31351496
- ARG1: ExTRI2 (3 up, 0 down); PMID 29948952, 31323530, 34080032
- HNF4A: ExTRI2 (13 up, 0 down); PMID 27154244, 16565489, 19961481, 22956608, 22127703, 19924305, 30890370, 23799116 and 5 more
- MMP2: ExTRI2 (7 up, 1 down); PMID 33189669, 19413884, 22168911, 37513937, 19887570, 22105568, 16368545
- ROCK2: ExTRI2; PMID 33388549
- ASAH2 (N-acylsphingosine amidohydrolase 2): ExTRI2; PMID 33185911
- SOX17: ExTRI2 (3 up, 1 down); PMID 28237397, 25397866, 32826243, 24434355
- GREM2: ExTRI2; PMID 17895986
- HEYL: ExTRI2; PMID 25572698
- FOSL1 (FOS like 1, AP-1 transcription factor subunit): ExTRI2; PMID 28232512
- FGF21: ExTRI2 (2 up, 0 down); PMID 34229476
- TIAM1: ExTRI2; PMID 18261726
- TNFSF11: ExTRI2 (2 up, 1 down); PMID 17990294, 18305214, 19530987, 16294273, 22674471
- DKK2: ExTRI2; PMID 34805578
- TEAD1: ExTRI2; PMID 27578179
- MEIS3: ExTRI2; PMID 20356957
- PLG: ExTRI2; PMID 29120400
- SMO (smoothened, frizzled class receptor): ExTRI2 (3 up, 0 down); PMID 30186446
- PPAN: ExTRI2; PMID 31899197
- RANBP3 (RAN binding protein 3): ExTRI2; PMID 30747223
- WNT10B: ExTRI2; PMID 23201222
- MRC1: ExTRI2 (2 up, 0 down); PMID 31323530, 34080032
- LBH: ExTRI2; PMID 20606007
- EPHB2: ExTRI2; PMID 33450435
- SEMA3A: ExTRI2; PMID 32028017
- JUN: ExTRI2; PMID 22151902
- MSGN1: ExTRI2 (2 up, 0 down); PMID 21750544, 29807258, 25371364, 35257186
- PROM1: ExTRI2 (3 up, 0 down); PMID 32415843, 37513937, 19365403
- CCL2: ExTRI2; PMID 25403422
- EPHB4: ExTRI2; PMID 19597185
- MYF5: ExTRI2 (2 up, 0 down); PMID 17959027, 23999248
- ALPL: ExTRI2; PMID 35770272, 26095156
- CACNA1G: ExTRI2, GOA (2 up, 0 down); PMID 20371816
- HES1: ExTRI2 (2 up, 0 down); PMID 25572698, 24548083
- BARX2: ExTRI2; PMID 27144473
- TCF7: ExTRI2 (2 up, 0 down); PMID 31537378, 17723271
- NPNT: ExTRI2 (2 up, 0 down); PMID 28093227, 28513838
- ARL4C: ExTRI2; PMID 24562386
- DKK4: ExTRI2; PMID 36181792
- CD3E: ExTRI2; PMID 17641244
- LEF1: ExTRI2, Pavlidis2021 (18 up, 3 down); PMID 19650108, 17335794, 22168911, 20802155, 12052822, 23489428, 33523480, 11742004 and 7 more
- ITCH: ExTRI2; PMID 33131309
- AXIN2: ExTRI2, GOA (24 up, 2 down); PMID 26687115, 22956608, 34805578, 21649587, 34107237, 31222549, 33523480, 23489428 and 18 more
- SLC2A1: ExTRI2; PMID 25193114
- ERBB2: ExTRI2; PMID 23559372
- NOTCH1: ExTRI2; PMID 17641244
- TENM3: ExTRI2; PMID 31156379
- FZD7: ExTRI2; PMID 26243397, 37055379
- CDX1: ExTRI2 (6 up, 0 down); PMID 11335109, 15270777, 25354450, 11784033, 19796250, 15143193
- FZD2 (frizzled class receptor 2): ExTRI2 (2 up, 0 down); PMID 18929644, 27323822
- TYRP1: ExTRI2; PMID 22710324
- DVL3: ExTRI2; PMID 31884387, 19961481
- SELL: ExTRI2; PMID 36484736
- SNAI2: ExTRI2; PMID 25845828
- SP7: ExTRI2 (9 up, 1 down); PMID 28549259, 24211867, 26095156, 27450807, 36633501, 17971207, 32881143
- SFTPB (surfactant protein B): ExTRI2; PMID 23154940
- YAP1: ExTRI2 (4 up, 1 down); PMID 37197086, 25639731, 26276632, 28368399, 28366633
- TYR: ExTRI2 (3 up, 0 down); PMID 22710324, 22465131, 24815018
- ASCL1: ExTRI2 (2 up, 0 down); PMID 37983663, 24548083
- PTK2B: ExTRI2; PMID 28694190
- ADAMTS5: ExTRI2; PMID 22151902
- CEMP1: ExTRI2; PMID 29785536
- MYF6: ExTRI2; PMID 24131307
- SNAI1: ExTRI2; PMID 37513937
- YTHDF1: ExTRI2; PMID 35939138
- GLI2: ExTRI2 (3 up, 0 down); PMID 30186446, 35159339, 37983663
- GBX2: ExTRI2 (2 up, 0 down); PMID 14522868, 26172450
- TNFRSF19: ExTRI2 (2 up, 0 down); PMID 23142137, 20223822
- MGMT: ExTRI2; PMID 37451151
- PDGFRA: ExTRI2; PMID 25084050
- CTLA4: ExTRI2; PMID 18563180
- POSTN: ExTRI2; PMID 36546925
- ABCC1: ExTRI2; PMID 33476627
- SMAD3: ExTRI2; PMID 23663882
- GLI3: ExTRI2; PMID 30186446, 22364277
- CCN5: ExTRI2; PMID 30548452
- FOS (Fos proto-oncogene, AP-1 transcription factor subunit): ExTRI2 (2 up, 2 down); PMID 25038457, 32547170, 22151902
- LDHA: ExTRI2; PMID 37733267
- S100A4: ExTRI2 (2 up, 0 down); PMID 31454154, 33341025
- IL10: ExTRI2 (3 up, 0 down); PMID 29948952, 34080032, 25644719
- RPS6KB1: ExTRI2; PMID 32818590
- ATL1: ExTRI2 (2 up, 0 down); PMID 22461429
- MMP1: ExTRI2; PMID 25403422

Repressed targets (92):
- NFATC1 (nuclear factor of activated T cells 1): ExTRI2 (0 up, 2 down); PMID 26189772
- RIPPLY2 (ripply transcriptional repressor 2): ExTRI2 (1 up, 1 down); PMID 17937396, 18045842
- ALDH1A2 (aldehyde dehydrogenase 1 family member A2): ExTRI2; PMID 32258025
- INHBE (inhibin subunit beta E): ExTRI2; PMID 10207141
- ACTA1 (actin alpha 1, skeletal muscle): ExTRI2 (0 up, 5 down); PMID 36546840, 23248963
- MGAT3 (beta-1,4-mannosyl-glycoprotein 4-beta-N-acetylglucosaminyltransferase): ExTRI2; PMID 21115490
- ACAN (aggrecan): ExTRI2 (0 up, 4 down); PMID 22151902, 19795391, 29559252, 21536751, 31934153
- MIR107 (microRNA 107): ExTRI2; PMID 37626921
- HGF (hepatocyte growth factor): ExTRI2; PMID 31812768
- EN1 (engrailed homeobox 1): ExTRI2; PMID 15194435
- ISL1 (ISL LIM homeobox 1): ExTRI2; PMID 19638421
- SOD2 (superoxide dismutase 2): ExTRI2; PMID 30610453
- PPARG (peroxisome proliferator activated receptor gamma): ExTRI2 (0 up, 8 down); PMID 27720679, 17888405, 28072841, 17959027, 26790955, 18584948
- COL2A1 (collagen type II alpha 1 chain): ExTRI2 (0 up, 2 down); PMID 29559252, 19795391, 21536751
- SFRP5 (secreted frizzled related protein 5): ExTRI2; PMID 32429518
- MUC5B (mucin 5B, oligomeric mucus/gel-forming): ExTRI2; PMID 37620905
- CYP19A1 (cytochrome P450 family 19 subfamily A member 1): ExTRI2 (0 up, 2 down); PMID 36902090, 24340027
- CDKN1A (cyclin dependent kinase inhibitor 1A): ExTRI2; PMID 28902357
- SOX9 (SRY-box transcription factor 9): ExTRI2 (1 up, 3 down); PMID 22151902, 29559252, 35428876, 25639731, 21536751
- CDH2 (cadherin 2): ExTRI2 (1 up, 1 down); PMID 25572698, 12077113
- ESR2 (estrogen receptor 2): ExTRI2; PMID 24340027
- GSK3B (glycogen synthase kinase 3 beta): ExTRI2 (2 up, 7 down); PMID 23824844, 17961224, 18804163, 19887570, 26296979, 28371053, 12077113, 31837910 and 2 more
- APP (amyloid beta precursor protein): ExTRI2; PMID 25384422
- BGLAP (bone gamma-carboxyglutamate protein): ExTRI2 (6 up, 12 down); PMID 31410155, 22150562, 27321958, 15270777, 24211867, 20429785, 24342325, 36546925 and 4 more
- WNT6 (Wnt family member 6): ExTRI2; PMID 16818447
- CYP26A1 (cytochrome P450 family 26 subfamily A member 1): ExTRI2; PMID 26747727
- RAPSN (receptor associated protein of the synapse): ExTRI2 (0 up, 4 down); PMID 18541538
- SPP1 (secreted phosphoprotein 1): ExTRI2 (1 up, 4 down); PMID 15270777, 36546925, 25678852, 21108734
- MIR15B (microRNA 15b): ExTRI2; PMID 32418959
- CST3 (cystatin C): ExTRI2; PMID 35936906
- IGF1 (insulin like growth factor 1): ExTRI2; PMID 24659628
- RB1 (RB transcriptional corepressor 1): ExTRI2; PMID 25437011
- SIRT3 (sirtuin 3): ExTRI2; PMID 32818702
- SFTPA1 (surfactant protein A1): ExTRI2 (0 up, 2 down); PMID 26472220
- IL6 (interleukin 6): ExTRI2 (1 up, 8 down); PMID 20732383, 22614766, 33476627, 29771996, 25644719, 24663056, 31884387
- TP53 (tumor protein p53): ExTRI2 (0 up, 2 down); PMID 17971207, 25437011
- NEFH (neurofilament heavy chain): ExTRI2; PMID 26809093
- MAP2 (microtubule associated protein 2): ExTRI2; PMID 26809093
- MYBL2 (MYB proto-oncogene like 2): ExTRI2; PMID 24659628
- IL1B (interleukin 1 beta): ExTRI2 (1 up, 2 down); PMID 29948952, 25644719, 25241462
- AMY1B (amylase alpha 1B): ExTRI2; PMID 37620905
- SDC4 (syndecan 4): ExTRI2; PMID 23233348
- MMP9 (matrix metallopeptidase 9): ExTRI2 (2 up, 3 down); PMID 19413884, 37513937, 22105568, 37871667, 26296979
- GFAP (glial fibrillary acidic protein): ExTRI2; PMID 31323530
- BECN1 (beclin 1): ExTRI2 (1 up, 1 down); PMID 32818590, 29108471
- DKK1 (dickkopf Wnt signaling pathway inhibitor 1): ExTRI2 (3 up, 3 down); PMID 20723538, 20211162, 17680723, 20019166, 15592505
- CXCL12 (C-X-C motif chemokine ligand 12): ExTRI2 (1 up, 2 down); PMID 21296678, 24552444
- BAX (BCL2 associated X, apoptosis regulator): ExTRI2 (1 up, 2 down); PMID 31899197, 27318974, 20011526
- TJP1 (tight junction protein 1): ExTRI2; PMID 31812768
- SOX2 (SRY-box transcription factor 2): ExTRI2 (1 up, 1 down); PMID 25809880, 34176525
- MYCN (MYCN proto-oncogene, bHLH transcription factor): ExTRI2; PMID 29505958
- SCN5A (sodium voltage-gated channel alpha subunit 5): ExTRI2 (0 up, 2 down); PMID 32046907, 25545365
- HDAC1 (histone deacetylase 1): ExTRI2; PMID 18851995
- CASP3 (caspase 3): ExTRI2; PMID 31899197
- CHST11 (carbohydrate sulfotransferase 11): ExTRI2; PMID 21123170
- MMP14 (matrix metallopeptidase 14): ExTRI2 (1 up, 1 down); PMID 19413884, 20589835, 16690780, 16368545
- PIK3R1 (phosphoinositide-3-kinase regulatory subunit 1): ExTRI2; PMID 24659628
- MAP3K1 (mitogen-activated protein kinase kinase kinase 1): ExTRI2; PMID 29787744
- KIT (KIT proto-oncogene, receptor tyrosine kinase): ExTRI2 (1 up, 1 down); PMID 36546840, 24815018
- SFTPD (surfactant protein D): ExTRI2 (1 up, 2 down); PMID 26472220, 23154940
- CDH1 (cadherin 1): ExTRI2 (3 up, 5 down); PMID 22876125, 22134133, 25572698, 31212375, 35656312, 25068117, 22800451, 32826243
- ERBB3 (erb-b2 receptor tyrosine kinase 3): ExTRI2 (0 up, 2 down); PMID 22274864
- LRP5 (LDL receptor related protein 5): ExTRI2; PMID 17546602
- MMP3 (matrix metallopeptidase 3): ExTRI2 (2 up, 1 down); PMID 22151902, 34252537
- ADIPOQ (adiponectin, C1Q and collagen domain containing): ExTRI2 (0 up, 6 down); PMID 27720679, 28072841
- TH (tyrosine hydroxylase): ExTRI2; PMID 36042979
- ALPP (alkaline phosphatase, placental): ExTRI2 (9 up, 5 down); PMID 15121013, 19442631, 17971207, 26747727, 28549605, 20399290, 22274864, 29972907 and 2 more
- PLVAP (plasmalemma vesicle associated protein): ExTRI2; PMID 31873116
- IBSP (integrin binding sialoprotein): ExTRI2 (1 up, 1 down); PMID 37492992, 19442631
- SMAD7 (SMAD family member 7): ExTRI2; PMID 23663882
- SOD1 (superoxide dismutase 1): ExTRI2; PMID 30610453
- CDH5 (cadherin 5): ExTRI2 (2 up, 1 down); PMID 25845828, 26266404
- HHEX (hematopoietically expressed homeobox): ExTRI2; PMID 19638421
- BSG (basigin (Ok blood group)): ExTRI2; PMID 29900539
- HDGF (heparin binding growth factor): ExTRI2; PMID 26296979
- MAP3K5 (mitogen-activated protein kinase kinase kinase 5): ExTRI2; PMID 21515258
- CEBPA (CCAAT enhancer binding protein alpha): ExTRI2 (0 up, 3 down); PMID 17959027, 17888405, 18584948
- TNF (tumor necrosis factor): ExTRI2 (2 up, 5 down); PMID 31323530, 35939138, 21603229, 20667980, 25644719, 24663056, 37232780, 31884387
- DCTN6 (dynactin subunit 6): ExTRI2; PMID 28902357
- WT1 (WT1 transcription factor): ExTRI2; PMID 25071087
- HES5 (hes family bHLH transcription factor 5): ExTRI2 (0 up, 2 down); PMID 27158593, 24548083
- AXIN1 (axin 1): ExTRI2 (3 up, 4 down); PMID 38183076, 22761862, 10196136, 12569091, 31899197, 30568936, 17961224
- ID1 (inhibitor of DNA binding 1): ExTRI2 (1 up, 1 down); PMID 16150699, 21820417
- TIMP2 (TIMP metallopeptidase inhibitor 2): ExTRI2; PMID 22105568
- TIMP1 (TIMP metallopeptidase inhibitor 1): ExTRI2; PMID 16368545
- NOS2 (nitric oxide synthase 2): ExTRI2 (1 up, 1 down); PMID 31323530, 16849547
- RIPK1 (receptor interacting serine/threonine kinase 1): ExTRI2 (1 up, 1 down); PMID 37500894, 30879996
- OLFM1 (olfactomedin 1): ExTRI2; PMID 21968811
- IL15 (interleukin 15): ExTRI2; PMID 31323530
- FBXW7 (F-box and WD repeat domain containing 7): ExTRI2; PMID 26602384
- DMP1 (dentin matrix acidic phosphoprotein 1): ExTRI2 (1 up, 1 down); PMID 35578118, 36633501
- SDC2 (syndecan 2): ExTRI2 (1 up, 2 down); PMID 20530678, 23233348

Targets with no sign in the literature, given a positive sign by the database's default rules (41):
- CX3CL1 (C-X3-C motif chemokine ligand 1): ExTRI2; PMID 27616703
- SP5 (Sp5 transcription factor): ExTRI2; PMID 24475213
- ME1 (malic enzyme 1): ExTRI2; PMID 27579714
- CYP1A2 (cytochrome P450 family 1 subfamily A member 2): ExTRI2; PMID 26259606
- ATF6 (activating transcription factor 6): ExTRI2; PMID 29483204
- PRC1 (protein regulator of cytokinesis 1): ExTRI2; PMID 26941395, 31867100, 28429652
- PARK7 (Parkinsonism associated deglycase): ExTRI2; PMID 33476627
- DLG4 (discs large MAGUK scaffold protein 4): ExTRI2; PMID 31745835
- G3BP1 (G3BP stress granule assembly factor 1): ExTRI2; PMID 21652632
- FGF10 (fibroblast growth factor 10): ExTRI2; PMID 15270777
- FRZB (frizzled related protein): ExTRI2; PMID 22005028
- NODAL (nodal growth differentiation factor): ExTRI2; PMID 16291790
- CYP2E1 (cytochrome P450 family 2 subfamily E member 1): ExTRI2; PMID 26259606
- SHANK1 (SH3 and multiple ankyrin repeat domains 1): ExTRI2; PMID 31745835
- EVX1 (even-skipped homeobox 1): ExTRI2; PMID 27226347
- ATF2 (activating transcription factor 2): ExTRI2; PMID 35156188
- PDCD4 (programmed cell death 4): ExTRI2; PMID 24837604
- HOXD8 (homeobox D8): ExTRI2; PMID 20934799
- AHR (aryl hydrocarbon receptor): ExTRI2; PMID 26259606
- DGCR5 (DiGeorge syndrome critical region gene 5): ExTRI2; PMID 37210725
- CDX4 (caudal type homeobox 4): ExTRI2; PMID 16309666
- HOMER1 (homer scaffold protein 1): ExTRI2; PMID 31745835
- HDAC4 (histone deacetylase 4): ExTRI2; PMID 33840739
- CX3CR1 (C-X3-C motif chemokine receptor 1): ExTRI2; PMID 27616703
- CLDN1 (claudin 1): ExTRI2; PMID 25479235
- HOXB4 (homeobox B4): ExTRI2; PMID 18718100
- HLX (H2.0 like homeobox): ExTRI2; PMID 20934799
- RAP1A (RAP1A, member of RAS oncogene family): ExTRI2; PMID 22705156
- SFRP4 (secreted frizzled related protein 4): ExTRI2; PMID 25805505
- PLD2 (phospholipase D2): ExTRI2; PMID 20711340
- CYBB (cytochrome b-245 beta chain): ExTRI2; PMID 30610453
- ME2 (malic enzyme 2): ExTRI2; PMID 27579714
- NKX2-5 (NK2 homeobox 5): ExTRI2; PMID 23168335
- MESP2 (mesoderm posterior bHLH transcription factor 2): ExTRI2; PMID 18045842
- SOST (sclerostin): ExTRI2; PMID 21890009
- FOXF2 (forkhead box F2): ExTRI2; PMID 20934799
- SP8 (Sp8 transcription factor): ExTRI2; PMID 24475213
- SOX8 (SRY-box transcription factor 8): ExTRI2; PMID 25584904
- CDC42 (cell division cycle 42): ExTRI2; PMID 22705156
- ME3 (malic enzyme 3): ExTRI2; PMID 27579714
- VCAM1 (vascular cell adhesion molecule 1): ExTRI2; PMID 18951693

Regulator: WNT3A (Wnt family member 3A)
